Pathway figure: Mechanism of action of BNP inhibitory effect on LPS/ATP-induced IL-1B secretion in human THP-1 monocyte
Paper: A Novel Role for Brain Natriuretic Peptide: Inhibition of IL-1β Secretion via Downregulation of NF-kB/Erk 1/2 and NALP3/ASC/Caspase-1 Activation in Human THP-1 Monocyte. Letizia Mezzasoma, et al. Mediators Inflamm. 2017;2017:5858315. PMC5346358, F7
Text mining of the figure suggests these Homo sapiens genes: IL16, NPR1, IL1B

Caption: Mechanism of action of BNP inhibitory effect on LPS/ATP-induced IL-1β secretion in human THP-1 monocyte. BNP/NPR1/cGMP axis strongly inhibits IL-1β secretion by acting both at transcriptional and at posttranslational level. Firstly, by inhibiting the activation of NF-kB and ERK 1/2 signaling pathway, BNP downregulates the production of the inactive cytoplasmic precursor pro-IL-1β. Subsequently, again by inhibiting NF-kB and ERK 1/2 activation, BNP strongly downregulates all the elements of NALP3 inflammasome/ASC/Caspase-1 cascade and Caspase -1 activation, essential steps for the formation of the active secreted IL-1β protein.
